Canto-Encalada2022-FBA of simultaneous degradation of ammonia and pollutants (BioModels BIOMD0000001061): Aflatoxin biosynthesis
Organism: Nitrosomonas europaea
1 reaction and 4 genes.
The model assigns no subsystems; reactions are grouped by the KEGG pathway of their KEGG reaction, so a group may be only a fragment of its pathway.

1. Acetyl-CoA carboxylase (ACCOAC), EC 6.4.1.2
   Bicarbonate + Acetyl-CoA + ATP -> ADP + H+ + Malonyl CoA + Phosphate  (cytosol)
   Genes: ALW85_RS03420 and ALW85_RS03415 and ALW85_RS05325 and ALW85_RS03630
   Rhea 11308, 11309; KEGG R00742; MetaNetX MNXR95219

Genes: ALW85_RS03420, ALW85_RS03415, ALW85_RS05325, ALW85_RS03630